Left side:
- piperonylate: CHEBI:180537; formula C8H5O4, charge -1; SMILES O=C([O-])c1ccc2c(c1)OCO2
- NADPH [NADPH(4−)]: CHEBI:57783; formula C21H26N7O17P3, charge -4; SMILES NC(=O)C1=CN([C@@H]2O[C@H](COP(=O)([O-])OP(=O)([O-])OC[C@H]3O[C@@H](n4cnc5c(N)ncnc54)[C@H](OP(=O)([O-])[O-])[C@@H]3O)[C@@H](O)[C@H]2O)C=CC1
- ATP [ATP(4−)]: CHEBI:30616; formula C10H12N5O13P3, charge -4; SMILES Nc1ncnc2c1ncn2[C@@H]1O[C@H](COP(=O)([O-])OP(=O)([O-])OP(=O)([O-])[O-])[C@@H](O)[C@H]1O
- H(+) [hydron]: CHEBI:15378; formula H, charge 1; SMILES [H+]
Right side:
- piperonal: CHEBI:8240; formula C8H6O3, charge 0; SMILES O=Cc1ccc2c(c1)OCO2
- AMP [adenosine 5'-monophosphate(2−)]: CHEBI:456215; formula C10H12N5O7P, charge -2; SMILES Nc1ncnc2c1ncn2[C@@H]1O[C@H](COP(=O)([O-])[O-])[C@@H](O)[C@H]1O
- diphosphate [diphosphate(3−)]: CHEBI:33019; formula HO7P2, charge -3; SMILES O=P([O-])([O-])OP(=O)([O-])O
- NADP(+) [NADP(3−)]: CHEBI:58349; formula C21H25N7O17P3, charge -3; SMILES NC(=O)c1ccc[n+]([C@@H]2O[C@H](COP(=O)([O-])OP(=O)([O-])OC[C@H]3O[C@@H](n4cnc5c(N)ncnc54)[C@H](OP(=O)([O-])[O-])[C@@H]3O)[C@@H](O)[C@H]2O)c1
Reaction SMILES (left to right): O=C([O-])C1=C/C=C2/OCO/C2=C\1.NC1=NC=NC2=C1N=CN2[C@@H]1O[C@H](COP(=O)([O-])OP(=O)([O-])OP(=O)([O-])[O-])[C@@H](O)[C@H]1O.NC(=O)C1=CN([C@@H]2O[C@H](COP(=O)([O-])OP(=O)([O-])OC[C@H]3O[C@@H](N4C=NC5=C4N=CN=C5N)[C@H](OP(=O)([O-])[O-])[C@@H]3O)[C@@H](O)[C@H]2O)C=CC1.[H+]>>[H]C(=O)C1=C/C=C2/OCO/C2=C\1.NC1=NC=NC2=C1N=CN2[C@@H]1O[C@H](COP(=O)([O-])[O-])[C@@H](O)[C@H]1O.O=P([O-])([O-])OP(=O)([O-])O.NC(=O)C1=CC=C[N+]([C@@H]2O[C@H](COP(=O)([O-])OP(=O)([O-])OC[C@H]3O[C@@H](N4C=NC5=C4N=CN=C5N)[C@H](OP(=O)([O-])[O-])[C@@H]3O)[C@@H](O)[C@H]2O)=C1
Status: approved, chemically balanced.

Enzymes curated in Swiss-Prot (1 proteins, 1 organisms):
- Neurospora crassa (strain ATCC 24698 / 74-OR23-1A / CBS 708.71 / DSM 1257 / FGSC 987): NCU05000, Carboxylic acid reductase (Q7RW48; physiological direction left-to-right; experimental; PMID:27917101)

Literature: PMID:27917101

These participants make up RHEA:68876: piperonylate + NADPH + ATP + H(+) = piperonal + AMP + diphosphate + NADP(+)
Gene Ontology function: GO:0047683 aryl-aldehyde dehydrogenase (NADP+) activity
Specific form of: an aromatic aldehyde + AMP + diphosphate + NADP(+) = an aromatic carboxylate + NADPH + ATP + H(+) (RHEA:19229)
